Caption: Metabolic pathways involved in the [CM] group vs. the [K] group. Red fonts represent up-regulated metabolites in the [CM] group vs. the [K] group; Green fonts represent down-regulated metabolites in the [CM] group vs. the [K] group. Blue fonts represent the metabolic pathway.
Paper: Deciphering the Differential Effective and Toxic Responses of Bupleuri Radix following the Induction of Chronic Unpredictable Mild Stress and in Healthy Rats Based on Serum Metabolic Profiles. Xiaoxia Gao, et al. Front Pharmacol. 2017;8:995. PMC5775221, F4
Pathway figure: Metabolic pathways involved in the [CM] group vs
